Early embryonic hemoglobin complex
Organism: Mus musculus
Complex Portal accession: CPX-2938
Also called: Early embryonic haemoglobin complex; Hemoglobin zeta-beta complex; Hbz-Hbb-bh1 complex; Hbz-Hbb-bh1 heterotetramer
Assembly: Heterotetramer.

Embryonic hemoglobin zeta-beta complex is the early embryonic hemoglobin type and expressed predominantly in the yolk sac. Binds and transports oxygen and carbon dioxide to/from the peripheral tissues. It is replaced by embryonic hemoglobin zeta-epsilon (CPX-2939).

Properties: Two zeta chains and two beta-H1 chains. These were previously knows as x- and z-chains, respectively. Each chain has a heme b group attached to it containing either an Fe2+ or Fe3+ ion. Oxygen only binds to Fe2+ ions, not Fe3+ ions. CO2 binds directly to the protein chains and therefore does not compete with oxygen binding. MW = 64 kD

Gene Ontology: oxygen transporter activity (GO:0005344); carbon dioxide transport (GO:0015670); carbon dioxide binding (GO:1902670); oxygen transport (GO:0015671); hemoglobin complex (GO:0005833); oxygen binding (GO:0019825)

Components:
1. heme (CHEBI:30413), 4 copies
2. Hbb-bh1 (Hemoglobin subunit beta-H1, UniProt P04444), 2 copies
3. Hba-x (Hemoglobin subunit zeta, UniProt P06467), 2 copies

Evidence: biological system reconstruction evidence based on inference from background scientific knowledge used in manual assertion (ECO:0005547)
References: PMID 7008862, PMID 20201948